Data on one enzyme class from the literature (BRENDA)

Substrates and products:
- enzyme shows both peroxidase and NAD+ oxidoreductase activity; Pisum sativum [Saffert 2000]
- no substrates: methyl esters of myristate, linoleate and linolenate are not oxygenated; Arabidopsis thaliana [Liu 2006]
- 10-methyldodecanoic acid + O2 -> (2R)-10-methyl-2-hydroperoxy-dodecanoic acid; Crocosphaera subtropica [Hammer 2020]
- 11-methyldodecanoic acid + O2 -> (2R)-11-methyl-2-hydroperoxy-dodecanoic acid; Crocosphaera subtropica [Hammer 2020]
- 11-methyltridecanoic acid + O2 -> (2R)-11-methyl-2-hydroperoxy-tridecanoic acid; Crocosphaera subtropica [Hammer 2020]
- 12-methyltridecanoic acid + O2 -> (2R)-12-methyl-2-hydroperoxy-tridecanoic acid; Crocosphaera subtropica [Hammer 2020]
- 13-methylpentadecanoic acid + O2 -> (2R)-13-methyl-2-hydroperoxy-pentadecanoic acid; Crocosphaera subtropica [Hammer 2020]
- 13-methyltetradecanoic acid + O2 -> (2R)-13-methyl-2-hydroperoxy-tetradecanoic acid; Crocosphaera subtropica [Hammer 2020]
- 14-methylpentadecanoic acid + O2 -> (2R)-14-methyl-2-hydroperoxy-pentadecanoic acid; Crocosphaera subtropica [Hammer 2020]
- 3-thiamyristate + O2 -> (2R)-2-hydroperoxy-3-thiatetradecanoic acid; Arabidopsis thaliana [Liu 2006]
- arachidonic acid + O2 -> (4Z,7Z,10Z,13Z)-nonadeca-5,8,11,14-trienal + (2R)-2-hydroxy-(5Z,8Z,11Z,14Z)-eicosa-5,8,11,14-trienoic acid + (4Z,7Z,10Z,13Z)-nonadeca-4,7,10,13-tetraenoic acid + CO2; Nicotiana tabacum [Hamberg 1999]
- decanoic acid + O2 -> (2R)-2-hydroperoxy-nonanal + CO2 + H2O; Oryza sativa [Kaehne 2011]
- dodecanoic acid + O2 -> (2R)-2-hydroperoxy-undecanal + CO2 + H2O; Oryza sativa [Kaehne 2011]
- gamma-linolenic acid + O2 -> ?; Arabidopsis thaliana [Liu 2006]
- heptadecanoic acid + O2 -> (2R)-2-hydroperoxy-heptadecanoic acid; Ulva pertusa [Akakabe 1999]
- hexadecanoic acid + O2 -> (2R)-2-hydroperoxy-hexadecanoic acid (more than 99% enantiomeric excess); Ulva pertusa [Akakabe 1999]
- hexadecanoic acid + O2 -> (2R)-2-hydroperoxy-pentadecanal + CO2 + H2O; Oryza sativa [Kaehne 2011]
- lauric acid + O2 -> (R)-2-hydroperoxydodecanoic acid; Pisum sativum [Saffert 2000]
- linoleic acid + O2 -> (2R)-2-hydroperoxy-(9Z,12Z)-octadeca-9,12-dienoic acid; Arabidopsis thaliana, Nicotiana attenuata [Liu 2004, Gaquerel 2012, Liu 2006]
- linoleic acid + O2 -> (8Z,11Z)-heptadeca-8,11-dienal + (2R)-2-hydroxy-(9Z,12Z)-octadeca-9,12-dienoic acid + (8Z,11Z)-heptadeca-8,11-dienoic acid + CO2; Arabidopsis thaliana, Nicotiana tabacum [Hamberg 1999]
- linolenic acid + O2 -> (2R)-2-hydroperoxy-(9Z,12Z,15Z)-octadeca-9,12,15-trienoic acid; Arabidopsis thaliana [Liu 2004, Liu 2006]
- linolenic acid + O2 -> (8Z,11Z,14Z)-heptadeca-8,11,14-trienal + (2R)-2-hydroxy-(9Z,12Z,15Z)-octadeca-9,12,15-trienoic acid + (8Z,11Z,14Z)-heptadeca-8,11,14-trienoic acid + CO2; Arabidopsis thaliana, Nicotiana tabacum [Hamberg 1999]
- myristic acid + O2 -> (2R)-2-hydroperoxy-tetradecanoic acid; Crocosphaera subtropica, Arabidopsis thaliana, Ulva pertusa [Hammer 2020, Liu 2004, Liu 2006, Akakabe 1999]
- oleic acid + O2 -> (2R)-2-hydroperoxy-(9Z)-octadeca-9-enoic acid; Arabidopsis thaliana [Liu 2004, Liu 2006]
- oleic acid + O2 -> (8Z)-heptadeca-8-enal + (2R)-2-hydroxy-(9Z)-octadeca-9-enoic acid + (8Z)-heptadeca-8-enoic acid + CO2; Arabidopsis thaliana, Nicotiana tabacum [Hamberg 1999]
- palmitic acid + O2 -> (R,S)-2-hydroperoxypalmitic acid; Pisum sativum, Arabidopsis thaliana [Saffert 2000, Liu 2006]
- palmitic acid + O2 -> pentadecanal + 2-hydroxyhexadecanoic acid + pentadecanoic acid + CO2; Arabidopsis thaliana, Nicotiana tabacum [Hamberg 1999]
- palmitoleic acid + O2 -> (R,S)-2-hydroperoxypalmitic acid; Arabidopsis thaliana [Liu 2006]
- pentadecanoic acid + O2 -> (2R)-2-hydroperoxy-pentadecanoic acid; Ulva pertusa [Akakabe 1999]
- tetradecanoic acid + O2 -> (2R)-2-hydroperoxy-tridecanal + CO2 + H2O; Oryza sativa [Kaehne 2011]

Cofactors:
- heme; Arabidopsis thaliana [Goulah 2013]
- heme (1 mol of heme bound tightly but noncovalently per protein monomer. The high spin ferric heme can be reduced to the ferrous state by dithionite); Arabidopsis thaliana [Liu 2004]

Activators (+):
- Triton X-100 (1%, doubles the relative enzyme activity); Crocosphaera subtropica [Hammer 2020]

Inhibitors (-):
- 3,4-dehydromyristate (inactivates the oxygenase without appreciable oxygen consumption); Arabidopsis thaliana [Liu 2006]
- 3-thiamyristate (reaction leads to self-inactivation of enzyme); Arabidopsis thaliana [Liu 2006]
- catechol; Arabidopsis thaliana [Liu 2006]
- Co2+; Arabidopsis thaliana [Liu 2006]
- cyanide; Arabidopsis thaliana [Liu 2004, Liu 2006]
- N,N,N',N'-tetramethyl-4-phenylenediamine; Arabidopsis thaliana [Liu 2006]
- Zn2+ (presence of Zn2+ does not change the Km values for linoleate or oxygen, or the Ki value for cyanide); Arabidopsis thaliana [Liu 2006]

Ki:
- 0.005 mM for cyanide (30°C, pH 7.8); Arabidopsis thaliana [Liu 2006]
- 0.005 mM for cyanide (pH 7.8, 30°C); Arabidopsis thaliana [Liu 2004]
- 0.01 mM for Co2+ (30°C, pH 7.8); Arabidopsis thaliana [Liu 2006]
- 0.02 mM for N,N,N',N'-tetramethyl-4-phenylenediamine (30°C, pH 7.8); Arabidopsis thaliana [Liu 2006]
- 0.05 mM for Zn2+ (30°C, pH 7.8); Arabidopsis thaliana [Liu 2006]
- 0.09 mM for catechol (30°C, pH 7.8); Arabidopsis thaliana [Liu 2006]

KM:
- 0.001 mM for oleic acid (pH 8, 30°C); Nicotiana tabacum [Hamberg 1999]
- 0.002 mM for linoleic acid (pH 8, 30°C); Nicotiana tabacum [Hamberg 1999]
- 0.002 mM for linolenic acid (pH 8, 30°C); Nicotiana tabacum [Hamberg 1999]
- 0.008 mM for arachidonic acid (pH 8, 30°C); Nicotiana tabacum [Hamberg 1999]
- 0.011 mM for palmitic acid (pH 8, 30°C); Arabidopsis thaliana [Hamberg 1999]
- 0.013 mM for oleic acid (pH 8, 30°C); Arabidopsis thaliana [Hamberg 1999]
- 0.014 mM for oleic acid (pH 7.8, 30°C); Arabidopsis thaliana [Liu 2004]
- 0.0162 mM for 13-methyltetradecanoic acid (pH 7.5, 25°C); Crocosphaera subtropica [Hammer 2020]
- 0.017 mM for linoleic acid (pH 8, 30°C); Arabidopsis thaliana [Hamberg 1999]
- 0.018 mM for linolenic acid (pH 8, 30°C); Arabidopsis thaliana [Hamberg 1999]
- 0.0263 mM for myristic acid (pH 7.5, 25°C); Crocosphaera subtropica [Hammer 2020]
- 0.07 mM for lauric acid (pH 7.5, 30°C); Pisum sativum [Saffert 2000]

kcat:
- 3.14 s-1 for 13-methyltetradecanoic acid (pH 7.5, 25°C); Crocosphaera subtropica [Hammer 2020]
- 4.03 s-1 for myristic acid (pH 7.5, 25°C); Crocosphaera subtropica [Hammer 2020]

kcat/KM:
- 170 mM-1 s-1 for myristic acid (pH 7.5, 25°C); Crocosphaera subtropica [Hammer 2020]
- 200 mM-1 s-1 for 13-methyltetradecanoic acid (pH 7.5, 25°C); Crocosphaera subtropica [Hammer 2020]

Specific activity:
- 11 µmol/min/mg (pH 7.8, 30°C); Arabidopsis thaliana [Liu 2004]
- 2.94 µmol/min/mg (pH 7.5, 30°C); Pisum sativum [Saffert 2000]

Function:
- physiological function (2-hydroxylinolenic acid, produced by attack-activated alpha-DOX1 activity, participates in defense activation during insect feeding. Attack by Manduca sexta larvae amplifies 2-hydroxylinolenic acid formation at the feeding sites. Manduca sexta larvae perform better on alpha-Dox1-silenced plants than on wildtype plants. Repeated applications of 2-hydroxylinolenic acid to wounds before insect feeding partly amplifies jasmonic acid-controlled defenses and restores the resistance of alpha-Dox1-silenced plants); Nicotiana attenuata [Gaquerel 2012]
- physiological function (alpha-DOX1 gene contributes to defense responses against aphids. Green peach aphid population growth on an alpha-DOX1 T-DNA insertion lines is approximately 25% higher as compared with corresponding wild-type); Arabidopsis thaliana [Avila 2013]
- physiological function (alpha-dioxygenase-generated 2-hydroxylinolenic acid, and to a lesser extent lipoxygenase-generated 9-hydroxyoctadecatrienoic acid, exert a tissue-protective effect in bacterially infected tobacco leaves. In transgenic tobacco plants overexpressing alpha-dioxygenase, incompatible infection of leads to a dramatic elevation of 2-hydroxylinolenic acid and 8,11,14-heptadecatrienoic acid, whereas the levels of lipoxygenase products are strongly decreased); Nicotiana tabacum [Hamberg 2003]
- physiological function (down-regulation of alphaDOX enhances susceptibility to bacterial pathogens and suppresses the hypersensitive response via the suppression of pathogenesis-related genes such as PR4, proteinase inhibitor II and lipid transfer protein PR14. alpha-DOX-silenced pepper plants also exhibit more retarded growth with lower epidermal cell numbers and reduced cell wall thickness than control plants); Capsicum annuum [Hong 2017]
- physiological function (transgenic plants with altered levels of alpha-DOX1 react like wild-type plants to a compatible pathogen. Plants with reduced activity develop a more rapid and severe necrotic response than wild-type plants to incompatible bacteria and paraquat treatment, respectively, and a milder response when alpha-DOX1 is overproduced); Arabidopsis thaliana [De Leon 2002]
- physiological function (virus-induced gene silencing of isoform alpha-DOX1 enhances aphid Macrosiphum euphorbiae population growth in wild-type plants. An even higher enhancement in aphid numbers occurs when alpha-DOX1 is silenced in spr2, a mutant line characterized by elevated linoleic acid levels, decreased linolenic acid levels, and enhanced aphid resistance as compared with wild-type); Solanum lycopersicum [Avila 2013]

Expression:
- salicylic acid has little effect on the expression level; Oryza sativa [Koeduka 2005]
- down-regulated (ethylene down-regulates the DOX expression and also the endogenous level of jasmonic acid in rice seedlings); Oryza sativa [Koeduka 2005]
- up-regulated (expression in root is enhanced by by salt, wounding, abscisic acid and challenge with Pythium aphanidermatum. Ethylene-generating agent ethephon and precursor 1-aminocyclopropane-1-carboxylic acid markedly elevate DOX1 expression, and this enhanced expression is suppressed by abscisic acid); Solanum lycopersicum [Tirajoh 2005]
- up-regulated (expression of isoform alpha-DOX1 gene is induced in response to both incompatible and compatible bacterial infections. The level of alpha-DOX1 mRNA and dioxygenase activity appears earlier and reaches higher values when infection promotes a hypersensitive reaction); Arabidopsis thaliana [De Leon 2002]
- up-regulated (potato aphid Macrosiphum euphorbiae induces isoform alpha-DOX1 but not alpha-DOX2 expression in tomato. alpha-DOX1 upregulation by aphids does not require either jasmonic acid or salicylic acid accumulation); Arabidopsis thaliana, Solanum lycopersicum [Avila 2013]
- up-regulated (rice blight bacteria, Xanthomonas oryzae, elicits the accumulation of alpha-DOX transcripts in the leaves in both the incompatible and compatible interactions. Treating the seedling with CuSO4 also significantly enhances the DOX expression. The degree of induction is mostly parallel to the level of endogenous jasmonic acid in the leaves); Oryza sativa [Koeduka 2005]

Source tissue:
- alpha-DOX1 transcripts are detected in the roots and absent in all other organs; Solanum lycopersicum [Tirajoh 2005]
- gene expression is confined to necrotic lesions during the hypersensitive response to bacterial infections, it occurs throughout the chlorotic area during a compatible interaction. Accumulation of alpha-DOX1 transcripts is impaired in salicylic acid-compromised plants and induced by salicylic acid and by chemicals generating nitric oxide, intracellular superoxide or singlet oxygen; Arabidopsis thaliana [De Leon 2002]
- the accumulation of alpha-dioxygenase protein parallels transcript accumulation in that it is abundant in germinating as well as young plant tissue, and correlates with loss of mRNA during plant maturation; Pisum sativum [Meisner 2009]
- cotyledon (during germination, alpha-dioxygenase mRNA accumulates in the cotyledons and the embryonic axis of pea seeds de novo. alpha-Dioxygenase enzymatic activity in plant extracts is highest in cotyledons during imbibition); Pisum sativum [Meisner 2009]
- embryonic axis (during germination, alpha-dioxygenase mRNA accumulates in the cotyledons and the embryonic axis of pea seeds de novo); Pisum sativum [Meisner 2009]
- fruit (germinating fruit); Pisum sativum [Saffert 2000]
- leaf; Nicotiana tabacum, Oryza sativa [Hamberg 1999, Hamberg 2003, Koeduka 2005]
- root; Solanum lycopersicum [Tirajoh 2005]
- root (in developing pea plants, the transcript is detected almost exclusively in roots); Pisum sativum [Meisner 2009]
- seed (germinating and developing plant); Pisum sativum [Meisner 2009]
- seedling; Oryza sativa [Koeduka 2005]

Variants:
- H163C (mutation results in perturbation of the heme absorbance spectrum and oxygenase activity); Arabidopsis thaliana [Liu 2004]
- H163E (mutation results in perturbation of the heme absorbance spectrum and oxygenase activity); Arabidopsis thaliana [Liu 2004]
- H163M (mutation results in perturbation of the heme absorbance spectrum and oxygenase activity); Arabidopsis thaliana [Liu 2004]
- H163Y (mutation results in perturbation of the heme absorbance spectrum and oxygenase activity); Arabidopsis thaliana [Liu 2004]
- H389C (mutation results in perturbation of the heme absorbance spectrum and oxygenase activity); Arabidopsis thaliana [Liu 2004]
- H389E (mutation results in perturbation of the heme absorbance spectrum and oxygenase activity); Arabidopsis thaliana [Liu 2004]
- H389M (mutation results in perturbation of the heme absorbance spectrum and oxygenase activity); Arabidopsis thaliana [Liu 2004]
- H389Y (mutation results in perturbation of the heme absorbance spectrum and oxygenase activity); Arabidopsis thaliana [Liu 2004]

Subunits:
- PADOX1 cleaved from GST-PADOX1 fusion by thrombin forms large multimeric complexes of 6-10 monomers. Full length PADOX1 expressed via a pCW vector in bacteria is a tetramer. Full length PADOX1 expressed in Sf9 cells chromatographed as a monomer; Arabidopsis thaliana [Liu 2006]
- x * 70000, SDS-PAGE, x * 69900, calculated from sequence; Crocosphaera subtropica [Hammer 2020]
- x * 98000, SDS-PAGE, GST-tagged recombinant protein; Arabidopsis thaliana [Liu 2004]
- x * 98000, SDS-PAGE, recombinant GST-fusion protein; Arabidopsis thaliana [Liu 2006]
- oligomer (x * 50000, plus x * 70000, SDS-PAGE); Pisum sativum [Saffert 2000]

Molecular weight:
- 230000 Da (gel filtration); Pisum sativum [Saffert 2000]

pH optimum:
- 7.5 (assay at); Crocosphaera subtropica [Hammer 2020]
- 7.8; Arabidopsis thaliana [Liu 2006]

Temperature optimum:
- 25 °C (assay at); Crocosphaera subtropica [Hammer 2020]
- 7.4 °C; Pisum sativum [Saffert 2000]

Temperature range:
- 6.8-8 °C; Pisum sativum [Saffert 2000]

pI:
- 4.7 (isoelectric focussing); Pisum sativum [Saffert 2000]

Storage:
- 4°C, 6 months, 90% residual activity; Arabidopsis thaliana [Liu 2006]

Crystal structure:
- structure to 1.5 A resolution. The structure is monomeric, predominantly helical-helical, and comprised of two domains. Helices H2, H6, H8, and H17 form the heme binding cleft and walls of the active site channel. Residues His318, Thr323, and Arg566 are located near the catalytic tyrosine, Tyr386, at the apex of the channel, where they interact with a chloride ion. Two extended inserts are present on the surface of the enzyme that restrict access to the distal face of the heme; Arabidopsis thaliana [Goulah 2013]
- structures of wild-type in complex with H2O2, and the catalytically inactive Y379F mutant in complex with palmitic acid. PA binds within the active site cleft of alpha-DOX such that the carboxylate forms ionic interactions with residues His311 and Arg559. Thr316 aids in the positioning of carbon-2 for hydrogen abstraction. The binding of H2O2 at the distal face of the heme displaces residues His157, Asp158, and Trp159 about 2.5 A from their positions in the wild type structure; Oryza sativa [Zhu 2013]

Cloning:
- expression in Escherichia coli; Crocosphaera subtropica, Arabidopsis thaliana [Hammer 2020, Liu 2006]
- expression in Escherichia coli and insect cells; Arabidopsis thaliana [Liu 2004]

Purification:
- from germinating pea, using (NH4)2SO4 and pH precipitations and three successive chromatographic steps; Pisum sativum [Saffert 2000]
- recombinant protein; Arabidopsis thaliana [Liu 2004, Liu 2006]
- recombinant protein, purification by Protino nickel-nitrilotriacetic acid agarose; Crocosphaera subtropica [Hammer 2020]

Application:
- synthesis (biotechnological production of C12-C15 branched-chain fatty aldehydes. The enzyme efficiently transforms short-chained fatty acids. The transformation products (C12-C15 iso- and anteisoaldehydes) exhibit green-soapy, sweety odors with partial citrus-like, metallic, peppery, and savory-tallowy nuances); Crocosphaera subtropica [Hammer 2020]
- synthesis (synthesis of fatty aldehydes based on Escherichia coli cells expressing alpha-dioxygenase from Oryza sativa. In resting cells of recombinant Escherichia coli, conversion of different fatty acids to the respective fatty aldehydes shortened by one carbon atom is demonstrated. The usage of Triton X 100 improves the conversion rate up to 1 g aldehyde per liter per hour); Oryza sativa [Kaehne 2011]

Enzyme: EC 1.13.11.92: fatty acid alpha-dioxygenase.
Synonyms: alpha-dioxygenase, alpha-DOX1, AXX17_At3g00510, cce_4307, DOX1, fatty acid alpha-oxidase, PADOX-1, Piox
MetaCyc pathways: fatty acid alpha-oxidation I (plants)
Protein:
- Oryza sativa, Arabidopsis thaliana, Nicotiana attenuata, Capsicum annuum, Pisum sativum, Ulva pertusa [Kaehne 2011, Hamberg 1999, Gaquerel 2012, Hong 2017, Saffert 2000, Akakabe 1999]
- A0A178V8W6 (isoform PADOX-1); Arabidopsis thaliana [Liu 2004]
- alphaDOX1 (Q5GQ66); Pisum sativum [Meisner 2009]
- cce_4307 (B1WSS6); Crocosphaera subtropica [Hammer 2020]
- DOX1 (Q9SGH6); Arabidopsis thaliana [Goulah 2013]
- DOX1 (Q9SGH6) (isoform DOX1); Arabidopsis thaliana [Liu 2006]
- DOX1 (Q9SGH6) (isoform alpha-DOX1); Arabidopsis thaliana [Avila 2013, De Leon 2002]
- PIOX (O82031); Nicotiana tabacum [Hamberg 1999, Hamberg 2003]
- PIOX (Q9M5J1); Oryza sativa [Koeduka 2005, Zhu 2013]
- Q69F00 (isoform alpha-DOX1); Solanum lycopersicum [Tirajoh 2005, Avila 2013]
Names used:
- alpha-dioxygenase; Arabidopsis thaliana [De Leon 2002]
- alpha-DOX1; Arabidopsis thaliana [De Leon 2002]
- AXX17_At3g00510; Arabidopsis thaliana [Liu 2004]
- cce_4307; Crocosphaera subtropica [Hammer 2020]
- fatty acid alpha-oxidase; Oryza sativa [Koeduka 2005]
- PADOX-1; Arabidopsis thaliana [Liu 2004]
- Piox; Arabidopsis thaliana, Nicotiana tabacum [Hamberg 1999]

References:
[Kaehne 2011] Kaehne, F.; Buchhaupt, M.; Schrader, J. A recombinant alpha-dioxygenase from rice to produce fatty aldehydes using E. coli (2011), Appl. Microbiol. Biotechnol., 90, 989-995 .
[Goulah 2013] Goulah, C.C.; Zhu, G.; Koszelak-Rosenblum, M.; Malkowski, M.G. The crystal structure of alpha-dioxygenase provides insight into diversity in the cyclooxygenase-peroxidase superfamily (2013), Biochemistry, 52, 1364-1372 .
[Hammer 2020] Hammer, A.; Albrecht, F.; Hahne, F.; Jordan, P.; Fraatz, M.; Ley, J.; Geissler, T.; Schrader, J.; Zorn, H.; Buchhaupt, M. Biotechnological production of odor-active methyl-branched aldehydes by a novel alpha-dioxygenase from Crocosphaera subtropica (2020), J. Agric. Food Chem., 68, 10432-10440 .
[Hamberg 1999] Hamberg, M.; Sanz, A.; Castresana, C. alpha-Oxidation of fatty acids in higher plants. Identification of a pathogen-inducible oxygenase (piox) as an alpha-dioxygenase and biosynthesis of 2-hydroperoxylinolenic acid (1999), J. Biol. Chem., 274, 24503-24513 .
[Hamberg 2003] Hamberg, M.; Sanz, A.; Rodriguez, M.J.; Calvo, A.P.; Castresana, C. Activation of the fatty acid alpha-dioxygenase pathway during bacterial infection of tobacco leaves. Formation of oxylipins protecting against cell death (2003), J. Biol. Chem., 278, 51796-51805 .
[Liu 2004] Liu, W.; Rogge, C.E.; Bambai, B.; Palmer, G.; Tsai, A.L.; Kulmacz, R.J. Characterization of the heme environment in Arabidopsis thaliana fatty acid alpha-dioxygenase-1 (2004), J. Biol. Chem., 279, 29805-29815 .
[Tirajoh 2005] Tirajoh, A.; Aung, T.S.; McKay, A.B.; Plant, A.L. Stress-responsive alpha-dioxygenase expression in tomato roots (2005), J. Exp. Bot., 56, 713-723 .
[Koeduka 2005] Koeduka, T.; Matsui, K.; Hasegawa, M.; Akakabe, Y.; Kajiwara, T. Rice fatty acid alpha-dioxygenase is induced by pathogen attack and heavy metal stress activation through jasmonate signaling (2005), J. Plant Physiol., 162, 912-920 .
[Meisner 2009] Meisner, A.K.; Saffert, A.; Schreier, P.; Schoen, A. Fatty acid alpha-dioxygenase from Pisum sativum temporal and spatial regulation during germination and plant development (2009), J. Plant Physiol., 166, 333-343 .
[Avila 2013] Avila, C.A.; Arevalo-Soliz, L.M.; Lorence, A.; Goggin, F.L. Expression of alpha-dioxygenase 1 in tomato and Arabidopsis contributes to plant defenses against aphids (2013), Mol. Plant Microbe Interact., 26, 977-986 .
[Gaquerel 2012] Gaquerel, E.; Steppuhn, A.; Baldwin, I. Nicotiana attenuata alpha-dioxygenase1 through its production of 2-hydroxylinolenic acid is required for intact plant defense expression against attack from Manduca sexta larvae (2012), New Phytol., 196, 574-585 .
[De Leon 2002] De Leon, I.; Sanz, A.; Hamberg, M.; Castresana, C. Involvement of the Arabidopsis alpha-DOX1 fatty acid dioxygenase in protection against oxidative stress and cell death (2002), Plant J., 29, 61-72 .
[Hong 2017] Hong, C.E.; Ha, Y.I.; Choi, H.; Moon, J.Y.; Lee, J.; Shin, A.Y.; Park, C.J.; Yoon, G.M.; Kwon, S.Y.; Jo, I.H.; Park, J.M. Silencing of an alpha-dioxygenase gene, Ca-DOX, retards growth and suppresses basal disease resistance responses in Capsicum annum (2017), Plant Mol. Biol., 93, 497-509 .
[Saffert 2000] Saffert, A.; Hartmann-Schreier, J.; Schoen, A.; Schreier, P. A dual function alpha-dioxygenase-peroxidase and NAD(+) oxidoreductase active enzyme from germinating pea rationalizing alpha-oxidation of fatty acids in plants (2000), Plant Physiol., 123, 1545-1552 .
[Liu 2006] Liu, W.; Wang, L.; Fabian, P.; Hayashi, Y.; McGinley, C.; van der Donk, W.; Kulmacz, R. Arabidopsis thaliana fatty acid alpha-dioxygenase-1 evaluation of substrates, inhibitors and amino-terminal function (2006), Plant Physiol. Biochem., 44, 284-293 .
[Zhu 2013] Zhu, G.; Koszelak-Rosenblum, M.; Malkowski, M.G. Crystal structures of alpha-dioxygenase from Oryza sativa insights into substrate binding and activation by hydrogen peroxide (2013), Protein Sci., 22, 1432-1438 .
[Akakabe 1999] Akakabe, Y.; Matsui, K.; Kajiwara, T. Enantioselective alpha-hydroperoxylation of long-chain fatty acids with crude enzyme of marine green alga Ulva pertusa (1999), Tetrahedron Lett., 40, 1137-1140 .